# (D/LAra)1 (D/LAraf)2
KEGG glycan G10070

Properties:
Mass: 414.4
Composition: (D/LAra)1 (D/LAraf)2

Cross-references:
CCSD
GlyTouCan: G23789WC
JCGGDB: JCGG-STR015143
